Organism: Homo sapiens

Regulation collected from pathway and interaction resources:
E2F1 (Transcription factor E2F1) activates [this gene product] [HPRD, MPPI, SPIKE; PMID 9418871, 17173070, 19376752]
ABL1 (Tyrosine-protein kinase ABL1) inhibits [this gene product] [HPRD, SIGNOR, SPIKE; PMID 12107171, 20841568]
CLSPN (Claspin) activates [this gene product] [SPIKE; PMID 17196446]
CUL4A+DDB1+[this gene product]+RBX1 complex inhibits [this gene product] [SPIKE; PMID 19231300]
CUL4A+DDB1+RBX1 complex inhibits [this gene product] [SPIKE; PMID 16940174]
MAPK14 (Mitogen-activated protein kinase 14) inhibits [this gene product] [SPIKE; PMID 18806262]
TP53 (Cellular tumor antigen p53) activates [this gene product] [KEGG, SPIKE, Wang; PMID 11971958]
USP24 (Ubiquitin carboxyl-terminal hydrolase 24) activates [this gene product] [Lit-BM-17, SIGNOR; PMID 23159851]
XPA (DNA repair protein complementing XP-A cells) activates [this gene product] [HPRD, Wang; PMID 19056823]
XRCC5 (DNA repair protein Ku80) activates [this gene product] [SPIKE; PMID 20368362]
Signalling regulators without a cited paper, each activates [this gene product]: ERCC5 [Wang]
TP53 (Cellular tumor antigen p53) induces transcription of [this gene product] [DoRothEA-reviews, ExTRI, GEREDB, KEGG, KEGG-MEDICUS, PAZAR, ReMap, RegNetwork, TFactS, TRED, TRRUST, DoRothEA confidence A; PMID 11971958, 12170778, 12509284, 12771027, 12967652, 15856024, 15927209, 16357511, 22336944]
BRCA1 (Breast cancer type 1 susceptibility protein) induces transcription of [this gene product] [TRRUST; PMID 12170778]
E2F1 (Transcription factor E2F1) induces transcription of [this gene product] [ExTRI, NTNU.Curated, PAZAR, TFactS, DoRothEA confidence D; PMID 17173070]
E2F3 (Transcription factor E2F3) induces transcription of [this gene product] [ExTRI, NTNU.Curated; PMID 17173070]
NF1 (Neurofibromin) regulates transcription of [this gene product] [TRRUST; PMID 12527763]
SP1 (Transcription factor Sp1) induces transcription of [this gene product] [TRRUST, DoRothEA confidence D; PMID 12527763]
STAT6 (Signal transducer and activator of transcription 6) regulates transcription of [this gene product] [PAZAR; PMID 21828071]
TP63 (Tumor protein 63) induces transcription of [this gene product] [TRRUST, DoRothEA confidence D; PMID 17984111]
TP73 (Tumor protein p73) regulates transcription of [this gene product] [HTRIdb; PMID 21245298]
hsa-miR-125a targets the mRNA of [this gene product] [miRTarBase; PMID 36636074]
hsa-miR-125b targets the mRNA of [this gene product] [miRTarBase; PMID 36636074]
Binding partners, no direction known: CUL4A [BioGRID, HINT, HPRD, InnateDB, IntAct, SPIKE; PMID 11564859, 12732143, 16473935, 16751180, 16949367, 17041588, 26496610, 30945288, 33961781, 18593899, 21145461, 15882621, 17145710]; CUL4B [HINT, HPRD, SPIKE; PMID 17041588, 26496610, 30945288, 31973889, 33961781, 18593899, 16964240, 17145710]; EP300 [SPIKE; PMID 11425514]; HDAC1 [BioGRID, HPRD, SPIKE; PMID 26255936, 8602529, 16189514]

Intercellular roles and location: intracellular

Target: DDB2
Identifier: Q92466
Protein name: DNA damage-binding protein 2